MNXR192607: Proline dehydrogenase

Reaction: (S)-1-pyrroline-5-carboxylate + FADH2 + 3 H(+) = L-proline + FAD
Mass and charge balanced.
EC numbers: 1.5.-.-; 1.5.8; 1.5.99.8 (Transferred entry: 1.5.5.2)

The same reaction in each source database:
- BiGG PROD2 (Proline dehydrogenase): 1-Pyrroline-5-carboxylate + Flavin adenine dinucleotide reduced + H+ = Flavin adenine dinucleotide oxidized + L-Proline
- BiGG PROD2m (Proline dehydrogenase (m)): 1-Pyrroline-5-carboxylate + Flavin adenine dinucleotide reduced + H+ = Flavin adenine dinucleotide oxidized + L-Proline
- KEGG R10507 (L-proline:(acceptor) oxidoreductase): L-Proline + FAD <=> (S)-1-Pyrroline-5-carboxylate + FADH2
- MetaCyc RXN-21556: L-proline + FAD => (S)-1-pyrroline-5-carboxylate + FADH2
- ModelSEED rxn09188 (Proline dehydrogenase; L-proline:(FAD) oxidoreductase; PROD2; Prolinedehydrogenase): FAD + L-Proline = H+ + FADH2 + 1-Pyrroline-5-carboxylate
- ModelSEED rxn32048 (Proline dehydrogenase; L-proline:(FAD) oxidoreductase; Prolinedehydrogenase; rxn1317_m): FAD + L-Proline = H+ + FADH2 + 1-Pyrroline-5-carboxylate
- VMH PROD2: Flavin adenine dinucleotide oxidized + L-proline => h + Flavin adenine dinucleotide reduced + 1-Pyrroline-5-carboxylate
- VMH PROD2m: Flavin adenine dinucleotide oxidized + L-proline => h + Flavin adenine dinucleotide reduced + 1-Pyrroline-5-carboxylate
